CPSF6 (Homo sapiens): relations recorded in Comparative Toxicogenomics Database
This database curates links between chemicals and genes. Its gene-to-gene pairs are inferred by rule, often only because both genes are linked to the same chemical, so the cited papers may not show a direct effect.

CPSF6 has its expression controlled by NOG [PMID 27188386].
CPSF6 is affected by (-)-demecolcine [PMID 23649840]; 2,2',4,4'-Tetrabromodiphenyl ether [PMID 31675489]; 2,4-dibromophenyl 2,4,6-tribromophenyl ether [PMID 31675489]; 3,3',5,5'-tetrabromobisphenol A [PMID 31675489]; Copper [PMID 20971185]; FR900359 [PMID 37730182]; Vincristine [PMID 23649840]; aflatoxin B1 [PMID 27153756]; aristolochic acid A [PMID 33212167]; benzo[a]pyrene [PMID 27901495]; bisphenol A [PMID 20170705, 21786754, 25181051, 29275510, 31675489, 33221593 and 2 more]; caffeine [PMID 35688186]; carbamazepine [PMID 24752500]; cobalt dichloride [PMID 19376846]; cyclosporin A [PMID 19770486, 25562108]; decabromodiphenyl ether [PMID 31675489]; diclofenac [PMID 24752500]; dorsomorphin [PMID 27188386]; doxorubicin [PMID 29803840]; ethyl methanesulfonate [PMID 23649840]; formaldehyde [PMID 23649840]; indometacin [PMID 16984733]; ivermectin [PMID 32959892]; leflunomide [PMID 28988120]; methyl methanesulfonate [PMID 23649840].
CPSF6 is affected by paracetamol [PMID 21420995]; phenylmercury acetate [PMID 26272509, 27188386]; piroxicam [PMID 21858171]; ribonucleotide; sodium arsenite [PMID 30528433]; urethane [PMID 28818685]; valproic acid [PMID 23179753, 24383497, 24935251, 25192806, 25979313, 26272509 and 3 more].